microRNA: mmu-miR-340-5p
Species: Mus musculus
Database: miRTarBase
Content: experimentally tested microRNA to target interactions; genes are those of the organism named

Repressed targets with strong evidence (1):
- Met (met proto-oncogene, receptor tyrosine kinase): Luciferase reporter assay; PMID 24906954

Weak evidence from HITS-CLIP, PMID 21258322 (8):
Nmrk2, Ubald2, Zfp874b, Smtnl2, Six2, Tmem240, Tmem69, Fam227a

Weak evidence from HITS-CLIP, PMID 23142080 (15):
Creb5, Zfp729b, Abcg1, Anapc11, Tapt1, Ipcef1, Tbl2, Phf3, Kif23, Suz12, Tardbp, Nr1d2, Cwc25, Morf4l1, Epha7

Weak evidence from HITS-CLIP, PMID 23597149 (1):
Ccl28

Weak evidence from HITS-CLIP, PMID 25083871 (23):
Acadm, Ap3m1, Brsk2, Ephb4, Fam168b, Hnrnpa0, Ice2, Jmjd4, Ndnf, Pias1, Pm20d2, Pum1, R3hdm2, Rab11fip1, Rce1, Scmh1, Slc35a1, Slit3, Sltm, Sort1, Spp1, Tmc8, Wnt11
